Tmem229b (MGI:MGI:2444389)
Organism: Mus musculus
Type: Gene Ontology causal activity model

Annotated activities:
- Tmem229b acts causally upstream of or within macrophage activation (occurs in cellular_component; occurs in M2 macrophage) [direct assay: PMID 31544253]
- Tmem229b acts causally upstream of or within response to bacterium [expression pattern: PMID 23012479]
- Tmem229b has no recorded molecular function [no data found: GO_REF:0000015]
Other statements:
- Tmem229b has no recorded location [no data found: GO_REF:0000015]